miR-155
Type: microRNA
Organism: Homo sapiens
Identifier: URS000062749E_9606

Targets:
miR-155 (microRNA) increases the expression of AP1 (complex) by post transcriptional regulation. PMID 19219026
miR-155 (microRNA) increases the expression of FOS by post transcriptional regulation. PMID 24708856
miR-155 (microRNA) increases the expression of JUN by post transcriptional regulation. PMID 24708856
miR-155 (microRNA) increases the expression of TRIB2 by post transcriptional regulation. PMID 20516212
miR-155 (microRNA) down-regulates the quantity of CEBPB by post transcriptional regulation. PMID 25477897
miR-155 (microRNA) represses the expression of CEBPB by post transcriptional regulation. PMID 25477897
miR-155 (microRNA) represses the expression of GFI1 by post transcriptional regulation. PMID 24708856
miR-155 (microRNA) represses the expression of INPP5D by post transcriptional regulation. PMID 24708856
miR-155 (microRNA) represses the expression of JARID2 by post transcriptional regulation. PMID 31390932
miR-155 (microRNA) represses the expression of MEIS1 by post transcriptional regulation. PMID 19219026
miR-155 (microRNA) represses the expression of MYC by post transcriptional regulation. PMID 19933931
miR-155 (microRNA) represses the expression of SPI1 by post transcriptional regulation. PMID 22195016